Complex: HTR2C-OXTR complex
Species: Homo sapiens
Database: CORUM
Functions: G protein-coupled receptor signaling pathway; serotonin receptor signaling pathway; inositol phosphate biosynthetic process; calcium ion homeostasis
Cell line: HEK293A cells
Purification: fluorescent resonance energy transfer; confocal microscopy
Reference: PMID 33188842

Subunits (2):
- HTR2C (5-hydroxytryptamine receptor 2C): 5-hydroxytryptamine receptor 2C
- OXTR (oxytocin receptor): Oxytocin receptor
